# ECT2-KIF23-RACGAP1 complex

Organism: Homo sapiens
Source: CORUM
Cell line: HeLa cells
Purification: coimmunoprecipitation
Reference: PMID 16236794

Active Rho is required for contractile ring formation and ECT2-KIF23-RACGAP1 complex regulates translocation of Rho to the equatorial region.

Subunits (3):
- ECT2 (epithelial cell transforming 2): Protein ECT2
- KIF23 (kinesin family member 23): Kinesin-like protein KIF23
- RACGAP1 (Rac GTPase activating protein 1): Rac GTPase-activating protein 1

Functions: actomyosin contractile ring assembly; spindle midzone
